Compound: Pectenotoxin 1
KEGG compound C16871
Also called: PTX 1

Properties:
  Formula: C47H70O15
  Exact mass: 874.4715
  Mol weight: 875.0497

Classification:
  Natural toxins > Marine biotoxins > Diarrhetic shellfish poisoning; DSP > Others

Cross-references:
  CAS: 97564-90-4
  PubChem: 135626065
